Organism: Bos taurus
Type: enzyme
General function: Involved in nucleic acid binding

Associated metabolites:
trans-Aconitic acid

Protein: RAVER1 protein (gene RAVER1, UniProt A4FUZ2, BMDBP01646)